MNXR147056: Nitrate reductase(NADPH),mitochondrial

Reaction: nitrite (MNXM107) + NADP(+) (MNXM5) + H2O (WATER) = H(+) (MNXM1) + nitrate (MNXM732398) + NADPH (MNXM738702)
Mass and charge balanced.
Compounds:
- nitrite (MNXM107; chebi:16301), NO2, charge -1, SMILES O=N[O-]
- NADP(+) (MNXM5; chebi:58349), C21H25N7O17P3, charge -3, SMILES NC(=O)C1=CC=C[N+]([C@@H]2O[C@H](COP(=O)([O-])OP(=O)([O-])OC[C@H]3O[C@@H](N4C=NC5=C4N=CN=C5N)[C@H](OP(=O)([O-])[O-])[C@@H]3O)[C@@H](O)[C@H]2O)=C1
- H2O (WATER; mnx:WATER), H2O, charge 0, SMILES [H]O[H]
- H(+) (MNXM1; mnx:PROTON), H, charge 1, SMILES [H+]
- nitrate (MNXM732398; chebi:17632), NO3, charge -1, SMILES O=[N+]([O-])[O-]
- NADPH (MNXM738702; chebi:57783), C21H26N7O17P3, charge -4, SMILES NC(=O)C1=CN([C@@H]2O[C@H](COP(=O)([O-])OP(=O)([O-])OC[C@H]3O[C@@H](N4C=NC5=C4N=CN=C5N)[C@H](OP(=O)([O-])[O-])[C@@H]3O)[C@@H](O)[C@H]2O)C=CC1
EC numbers: 1.7.1.2 (nitrate reductase [NAD(P)H]); 1.7.1.3 (nitrate reductase (NADPH))

The same reaction in each source database:
- BiGG NTRARym (Nitrate reductase(NADPH),mitochondrial): H2O H2O + Nicotinamide adenine dinucleotide phosphate + Nitrite = H+ + Nicotinamide adenine dinucleotide phosphate - reduced + Nitrate
- MetaCyc NITRATE-REDUCTASE-NADPH-RXN: nitrite + H2O + NADP+ <= H+ + nitrate + NADPH
- Rhea 19061: nitrite + NADP(+) + H2O = nitrate + NADPH + H(+)
- ModelSEED rxn00572 (nitrite:NADP+ oxidoreductase; NADPH-nitrate reductase; NADPH2:nitrate oxidoreductase; NADPH:nitrate oxidoreductase; NADPH:nitrate reductase; Nitrate reductase (NADPH); R00796; assimilatory NADPH-nitrate reductase; assimilatory nitrate reductase; assimilatory reduced nicotinamide adenine dinucleotide phosphate-nitrate reductase; nitrate reductase (NADPH); nitrate reductase (NADPH2); triphosphopyridine nucleotide-nitrate reductase): H2O + NADP + Nitrite = NADPH + 2 H+ + Nitrate
- ModelSEED rxn32381 (Nitrate reductase (NADPH); NADPH-nitrate reductase; NADPH2:nitrate oxidoreductase; NADPH:nitrate oxidoreductase; NADPH:nitrate reductase; assimilatory NADPH-nitrate reductase; assimilatory nitrate reductase; assimilatory reduced nicotinamide adenine dinucleotide phosphate-nitrate reductase; nitrate reductase (NADPH); nitrate reductase (NADPH2); nitrite:NADP+ oxidoreductase; rxn482_v; triphosphopyridine nucleotide-nitrate reductase): NADPH + 2 H+ + Nitrate = H2O + NADP + Nitrite
- VMH NTRARy: Nicotinamide adenine dinucleotide phosphate - reduced + h + Nitrate => Water + Nicotinamide adenine dinucleotide phosphate + Nitrite
